MNXR170830: reaction in the MetaNetX namespace

Reaction: reduced [NADPH--hemoprotein reductase] (MNXM1090405) + germacra-1(10),4,11(13)-trien-12-oate (MNXM1830) + O2 (MNXM735438) = oxidized [NADPH--hemoprotein reductase] (MNXM1090406) + 6alpha-hydroxygermacra-1(10),4,11(13)-trien-12-oate (MNXM147869) + H2O (WATER)
Not balanced or not checked.

The same reaction in each source database:
- Rhea 56988: germacra-1(10),4,11(13)-trien-12-oate + reduced [NADPH--hemoprotein reductase] + O2 = 6alpha-hydroxygermacra-1(10),4,11(13)-trien-12-oate + oxidized [NADPH--hemoprotein reductase] + H2O + H(+)
